MNXR131327: carboxylesterase

Reaction: benzene (MNXM1651) + L-phenylalanine (MNXM741664) = L-Phenylalanine benzyl ester (MNXM168161) + H2O (WATER)
Not balanced or not checked.
EC numbers: 3.1.1.1 (carboxylesterase)

The same reaction in each source database:
- SABIO-RK 12437: H2O + L-Phenylalanine benzyl ester = L-Phenylalanine + Benzol
